jasmonic acid biosynthesis (MetaCyc pathway; reactions matched in BKMS-react)

- allene-oxide cyclase (EC 5.3.99.6) [Arabidopsis thaliana AOC1, AOC2, AOC3, AOC4]: (9Z)-(13S)-12,13-epoxyoctadeca-9,11,15-trienoate = (15Z)-12-oxophyto-10,15-dienoate
   note: natural substrates
   ids: KEGG R03402; MetaCyc ALLENE-OXIDE-CYCLASE-RXN; BRENDA BR13,BS1153
- hydroperoxide dehydratase (EC 4.2.1.92) [Arabidopsis thaliana CYP74A]: (9Z,11E,15Z)-(13S)-hydroperoxyoctadeca-9,11,15-trienoate = (9Z,15Z)-(13S)-12,13-epoxyoctadeca-9,11,15-trienoate + H2O
   note: natural substrates
   ids: KEGG R07863; MetaCyc RXN1F-19; BRENDA BR48341,BS363380
- linoleate 13S-lipoxygenase (EC 1.13.11.12) [Homo sapiens ALOX15; Mus musculus Alox15; Arabidopsis thaliana LOX2, LOX3, LOX4, LOX6]; linoleate 11-lipoxygenase (EC 1.13.11.45): alpha-linolenate + O2 = (9Z,11E,13S,15Z)-13-hydroperoxyoctadeca-9,11,15-trienoate
   note: natural substrates
   ids: KEGG R07869; MetaCyc RXN-1321; SABIO-RK 9850; BRENDA BR50226,BS186660,BS461638
- 12-oxophytodienoate reductase (EC 1.3.1.42) [Arabidopsis thaliana OPR1, OPR2, OPR3]: 8-[(1S,2S)-3-Oxo-2-{(Z)-pent-2-enyl}cyclopentyl]octanoate + NADP+ <=> 12-OPDA + NADPH + H+
   note: natural substrates
   ids: KEGG R03401; MetaCyc 12-OXOPHYTODIENOATE-REDUCTASE-RXN
-  (EC 6.2.1): ATP + 8-[(1S,2S)-3-Oxo-2-{(Z)-pent-2-enyl}cyclopentyl]octanoate + CoA <=> AMP + Diphosphate + OPC8-CoA
   note: natural substrates
   ids: KEGG R07887; MetaCyc RXN-10695
- acetyl-CoA C-acyltransferase (EC 2.3.1.16) [Homo sapiens HADHB, SCP2, ACAA1, ACAA2; Mus musculus Hadhb, Scp2, Acaa1a, Acaa1b, Acaa2; Saccharomyces cerevisiae S288C POT1; Escherichia coli K-12 fadA, fadI; Arabidopsis thaliana KAT1, PED1, KAT5; Bacillus subtilis subsp. subtilis str. 168 fadA]: OPC6-CoA + Acetyl-CoA <=> CoA + 3-Oxo-OPC8-CoA
   note: natural substrates
   ids: KEGG R07891; MetaCyc RXN-10699
- acetyl-CoA C-acyltransferase (EC 2.3.1.16) [Homo sapiens HADHB, SCP2, ACAA1, ACAA2; Mus musculus Hadhb, Scp2, Acaa1a, Acaa1b, Acaa2; Saccharomyces cerevisiae S288C POT1; Escherichia coli K-12 fadA, fadI; Arabidopsis thaliana KAT1, PED1, KAT5; Bacillus subtilis subsp. subtilis str. 168 fadA]: OPC4-CoA + Acetyl-CoA <=> CoA + 3-Oxo-OPC6-CoA
   note: natural substrates
   ids: KEGG R07895; MetaCyc RXN-10700
- acetyl-CoA C-acyltransferase (EC 2.3.1.16) [Homo sapiens HADHB, SCP2, ACAA1, ACAA2; Mus musculus Hadhb, Scp2, Acaa1a, Acaa1b, Acaa2; Saccharomyces cerevisiae S288C POT1; Escherichia coli K-12 fadA, fadI; Arabidopsis thaliana KAT1, PED1, KAT5; Bacillus subtilis subsp. subtilis str. 168 fadA]: (+)-7-Isojasmonic acid CoA + Acetyl-CoA <=> CoA + 3-Oxo-OPC4-CoA
   note: natural substrates
   ids: KEGG R07899; MetaCyc RXN-10701
- acyl-CoA hydrolase (EC 3.1.2.20) [Saccharomyces cerevisiae S288C ATF1; Escherichia coli K-12 tesB, yigI; Arabidopsis thaliana CNTE1, ACH2];  (EC 3.2.1): (+)-7-Isojasmonic acid CoA + H2O <=> CoA + (+)-7-Isojasmonic acid
   note: natural substrates
   ids: KEGG R07902; MetaCyc RXN-10708
- acyl-CoA oxidase (EC 1.3.3.6) [Homo sapiens ACOX1, ACOX2, ACOX3; Mus musculus Acox1, Acox2, Acox3; Saccharomyces cerevisiae S288C POX1; Arabidopsis thaliana ACX1.2, ACX3.2, ACX1, ACX2, ACX3, ACX4, At3g06690]: 3-oxo-2-(cis-2'-pentenyl)-cyclopentane-1-octanoyl-CoA + dioxygen = 3-oxo-2-(cis-2'-pentenyl)-cyclopentane-1-(E-octa-2-enoyl)-CoA + hydrogen peroxide
   note: natural substrates
   ids: MetaCyc RXN-10696
- acyl-CoA oxidase (EC 1.3.3.6) [Homo sapiens ACOX1, ACOX2, ACOX3; Mus musculus Acox1, Acox2, Acox3; Saccharomyces cerevisiae S288C POX1; Arabidopsis thaliana ACX1.2, ACX3.2, ACX1, ACX2, ACX3, ACX4, At3g06690]: 3-oxo-2-(cis-2'-pentenyl)-cyclopentane-1-hexanoyl-CoA + dioxygen = 3-oxo-2-(cis-2'-pentenyl)-cyclopentane-1-(E-hexa-2-enoyl)-CoA + hydrogen peroxide
   note: natural substrates
   ids: MetaCyc RXN-10706
- acyl-CoA oxidase (EC 1.3.3.6) [Homo sapiens ACOX1, ACOX2, ACOX3; Mus musculus Acox1, Acox2, Acox3; Saccharomyces cerevisiae S288C POX1; Arabidopsis thaliana ACX1.2, ACX3.2, ACX1, ACX2, ACX3, ACX4, At3g06690]: 3-oxo-2-(cis-2'-pentenyl)-cyclopentane-1-butanoyl-CoA + dioxygen = 3-oxo-2-(cis-2'-pentenyl)-cyclopentane-1-(E-buta-2-enoyl)-CoA + hydrogen peroxide
   note: natural substrates
   ids: MetaCyc RXN-10707
-  (EC 4.2.1): 3-oxo-2-(cis-2'-pentenyl)-cyclopentane-1-(3R-hydroxyoctanoyl)-CoA = 3-oxo-2-(cis-2'-pentenyl)-cyclopentane-1-(E-octa-2-enoyl)-CoA + H2O
   note: natural substrates
   ids: MetaCyc RXN-10697
-  (EC 1.1.1): 3-oxo-2-(cis-2'-pentenyl)-cyclopentane-1-(3R-hydroxyoctanoyl)-CoA + NAD+ = 3-oxo-2-(cis-2'-pentenyl)-cyclopentane-1-(3-oxooctanoyl)-CoA + NADH + H+
   note: natural substrates
   ids: MetaCyc RXN-10698
-  (EC 1.1.1): 3-oxo-2-(cis-2'-pentenyl)-cyclopentane-1-(3R-hydroxyhexanoyl)-CoA + NAD+ = 3-oxo-2-(cis-2'-pentenyl)-cyclopentane-1-(3-oxohexanoyl)-CoA + NADH + H+
   note: natural substrates
   ids: MetaCyc RXN-10702
-  (EC 4.2.1): 3-oxo-2-(cis-2'-pentenyl)-cyclopentane-1-(3R-hydroxyhexanoyl)-CoA = 3-oxo-2-(cis-2'-pentenyl)-cyclopentane-1-(E-hexa-2-enoyl)-CoA + H2O
   note: natural substrates
   ids: MetaCyc RXN-10704
-  (EC 1.1.1): 3-oxo-2-(cis-2'-pentenyl)-cyclopentane-1-(3R-hydroxybutanoyl)-CoA + NAD+ = 3-oxo-2-(cis-2'-pentenyl)-cyclopentane-1-(3-oxobutanoyl)-CoA + NADH + H+
   note: natural substrates
   ids: MetaCyc RXN-10703
-  (EC 4.2.1): 3-oxo-2-(cis-2'-pentenyl)-cyclopentane-1-(3R-hydroxybutanoyl)-CoA = 3-oxo-2-(cis-2'-pentenyl)-cyclopentane-1-(E-buta-2-enoyl)-CoA + H2O
   note: natural substrates
   ids: MetaCyc RXN-10705
- no enzyme assigned: (+)-7-epi-jasmonate = (-)-jasmonate
   note: natural substrates
   ids: MetaCyc RXN-745
Gene names in square brackets are Swiss-Prot proteins with that EC number.